Reaction: H2O + O2 + Histone H3-[monomethyl]K4-[monomethyl]K9 <-> H2O2 + Formaldehyde + Histone H3-K4-[monomethyl]K9 (SABIO-RK)

Homo sapiens: With 2-oxoglutarate as one donor, and incorporation of one atom of oxygen into each donor (EC 1.14.11), KDM1A (O60341). Source: Human histone demethylase LSD1 reads the histone code (PMID 16223729).
  O2 + Histone H3-[monomethyl]K4-[monomethyl]K9 + H2O => Formaldehyde + H2O2 + Histone H3-K4-[monomethyl]K9; cofactor FAD